Hes1-Tle1 complex
Rattus norvegicus, CORUM

Since Tle1 from rat was not available in the UniProt database at the time of annotation, the orthologous protein from mouse was used.

Functions: negative regulation of transcription, DNA-templated; DNA binding; Notch signaling pathway; neurogenesis; generation of neurons; nucleus
Purification: chromatin immunoprecipitation assays
Reference: PMID 15607978

Subunits (2):
- Tle1 (TLE family member 1, transcriptional corepressor): Transducin-like enhancer protein 1
- Hes1 (hes family bHLH transcription factor 1): Transcription factor HES-1
